Ortholog: flavonoid 4'-O-methyltransferase
KEGG ortholog K23053
Symbol: SOMT-2
EC: 2.1.1.231

Reactions catalysed:
  Naringenin + S-Adenosyl-L-methionine <=> Isosakuranetin + S-Adenosyl-L-homocysteine (R12213)

Pathways:
  Flavonoid biosynthesis (map00941)
  Biosynthesis of secondary metabolites (map01110)

Functional classification:
  Enzymes > 2. Transferases > 2.1  Transferring one-carbon groups > 2.1.1  Methyltransferases > 2.1.1.231  flavonoid 4'-O-methyltransferase

References:
  Kim DH et al. Regiospecific methylation of naringenin to ponciretin by soybean O-methyltransferase expressed in Escherichia coli. J Biotechnol 119:155-62 (2005) doi:10.1016/j.jbiotec.2005.04.004
